Phenylalanine degradation ( Phenylalanine degradation )

Organism: Homo sapiens
Source: INOH (Pathway Commons 12) MI0030500; GO: obsolete L-phenylalanine metabolic process (GO:0006558)

Child pathways:
- 2-Oxo-glutaric acid + L-Phenylalanine = L-Glutamic acid + Phenyl-pyruvic acid ( Phenylalanine degradation ) (followed by: )
- 2-Oxo-glutaric acid + L-Phenylalanine = L-Glutamic acid + Phenyl-pyruvic acid ( Phenylalanine degradation ) (followed by: )
- NAD+ + Phenyl-acetaldehyde + H2O = NADH + Phenyl-acetic acid ( Phenylalanine degradation )

Steps in order:

Step 1: Lyase process
Inputs: L-Phenylalanine
Outputs: Phenyl-ethylamine + CO2
Compartment: cell
Catalysed by: DDC
Where:
  Phenyl-ethylamine = 2-phenylethylamine
Followed by: step 3, step 2

Step 2: Oxidation/reduction
Inputs: Phenyl-ethylamine + O2 + H2O
Outputs: NH3 + Phenyl-acetaldehyde + H2O2
Compartment: cell
Catalysed by: MAOA | MAOB

Step 3: Oxidation/reduction
Inputs: O2 + Phenyl-ethylamine + H2O
Outputs: H2O2 + NH3 + Phenyl-acetaldehyde
Compartment: cell
Catalysed by: AOC2 | AOC3 | ABP1 (AOC1)

Participating genes (sub-pathways included) (13): ALDH1A3, ALDH3A1, ALDH3B1, ALDH3B2, AOC1, AOC2, AOC3, DDC, GOT1, GOT2, MAOA, MAOB, TAT